Aryl-sulfates (cpd22404) in ModelSEED biochemistry

formula C6O4R5S, charge -1; SMILES *c1c(*)c(*)c(OS(=O)(=O)[O-])c(*)c1*

Synonyms: a phenol sulfate; an aromatic sulfate; an aryl sulfate; phenyl sulfate derivative; phenyl sulfate derivatives; phenyl sulfate oxoanions

MetaCyc Aryl-sulfates; ChEBI 140317

Formed in:
- 3-phosphoadenylylsulfate + Aryl-Alcohol <=> Adenosine 3-5-bisphosphate + Aryl-sulfates (rxn19194, EC 2.8.2.1)
- 3-phosphoadenylylsulfate + Phenols <=> Adenosine 3-5-bisphosphate + H+ + Aryl-sulfates (rxn42097)
- Aryl-sulfates + Phenols <=> Aryl-sulfates + Phenols (rxn60735)
Consumed in:
- H2O + Aryl-sulfates <=> Sulfate + H+ + Phenols (rxn48514, EC 3.1.6.1)